Organism: Homo sapiens

Steps (the source gives no order; links and order are inferred where one step's product is used by another):

Step 1. Phosphorylation of HSF1 at Ser326 induces transactivation
Mutagenesis experiments and functional studies suggest that phosphorylation of HSF1 residue Ser326 promotes induction of the HSF1 transcriptional competence in response to heat and other cell stressors including proteasome inhibitors and sodium arsenite (Guettouche T et al. 2005; Chou SD et al. 2012).
The mammalian target of rapamycin complex 1 (mTORC1) has been implicated in sensing intracellular protein misfolding (Qian SB et al. 2010; Chou SD et al. 2012). RNA interference?mediated repression of mTOR kinase activity in human HeLa cells was found to increase sensitivity to heat shock. Moreover, inhibition of HSF1 phosphorylation on Ser326 by rapamycin suggests that this site in HSF1 is a target for the mTORC1complex (Chou SD et al. 2012).
HSF1 trimer + ATP -> ADP + p-S326-HSF1 trimer
Takes place in: nucleoplasm
Catalyst: mTORC1 dimer, protein serine/threonine kinase activity (active unit: mTOR) (EC 2.7.11.-)
Where:
  HSF1 trimer = complex of 3 hC36,103-HSF1
  hC36,103-HSF1: with L-cystine (cross-link) at 103, L-cystine (cross-link) at 36
  p-S326-HSF1 trimer = complex of 3 p-S326-hC36,103-HSF1
  p-S326-hC36,103-HSF1: with L-cystine (cross-link) at 103, L-cystine (cross-link) at 36, O-phospho-L-serine at 326
  mTORC1 dimer = complex of 2 MLST8:MTOR:RPTOR:AKT1S1
  MLST8:MTOR:RPTOR:AKT1S1 = complex of mLst8, mTOR, AKT1S1, RPTOR
References, PMID: 20605781, 22768106, 15760475
Leads to: step 3

Step 2. Phosphorylation of HSF1 at Ser230 induces transactivation
The transcriptional activity of HSF1 has been shown to be controlled by the regulatory domain composed of amino acids 221-310 (Green M et al. 1995; Zuo J et al. 1995; Newton EM et al., 1996). Ser230 is located in this regulatory domain of HSF1 and is constitutively and stress-inducibly phosphorylated (Holmberg CI et al. 2001). Analyses with phosphopeptide-specific antibody and site-directed mutagenesis revealed that phosphorylation at Ser230 enhanced the inducible HSF1 transcriptional activity in heat-shocked human K562 erythroleukemia and HeLa cells (Holmberg CI et al 2001). Active calcium/calmodulin-dependent protein kinase II (CaMKII) was shown to phosphorylate HSF1 at Ser230 in vitro. Moreover, CaMKII enhanced heat-induced tranactivating capacity of HSF1 and the level of endogenous Ser230 phosphorylation in K562 cells transfected with active CaMKII together with a CAT reporter plasmid containing the proximal HSE of human hsp70 promoter. Thus, CaMKII signaling may be involved in the positive regulation of HSF1-mediated transactivation. However, the possibility that other protein kinases might also phosphorylate Ser230 in vivo should not be excluded (Holmberg CI et al 2001).
HSF1 trimer + ATP -> ADP + p-S230-HSF1 trimer
Takes place in: nucleoplasm
Catalyst: CaMKII, protein serine/threonine kinase activity (EC 2.7.11.-)
Where:
  p-S230-HSF1 trimer = complex of 3 p-S230-hC36,103-HSF1
  p-S230-hC36,103-HSF1: with L-cystine (cross-link) at 103, L-cystine (cross-link) at 36, O-phospho-L-serine at 230
  CaMKII = complex of 4 p-CAMK2D, p-CAMK2G, 8 p-CAMK2A, p-CAMK2B
  p-CAMK2D, p-CAMK2G = any of p-T287-CAMK2D, p-T287-CAMK2G
  p-T287-CAMK2D: with O-phospho-L-threonine at 287
  p-T287-CAMK2G: with O-phospho-L-threonine at 287
  p-CAMK2A, p-CAMK2B = any of p-T286-CAMK2A, p-T287-CAMK2B
  p-T286-CAMK2A: with O-phospho-L-threonine at 286
  p-T287-CAMK2B: with O-phospho-L-threonine at 287
References, PMID: 11447121, 8622685, 7760831, 7623826, 15760475
Leads to: step 3

Step 3. HSF1-mediated gene expression
Combination of chromatin immunoprecipitation (ChIP) microarray analysis and time course gene expression microarray analysis with and without siRNA-mediated inhibition of HSF1 showed that human HSF1 can induce the expression of different sets of target genes to maintain a wide range of biological processes (e.g., anti-apoptosis, RNA splicing, ubiquitination)(Page TG et al. 2006; Vihervaara A. et al. 2013). However, HSF1 is best known for rapid stress-induced upregulation of certain genes related to protein folding, such as HSPA1A/HSP70, HSPC/HSP90, HSPB1/HSP27, and DNAJB1/HSP40 (Mosser DD et al. 1988; Trinklein ND et al. 2004a,b; Page TG et al. 2006; Vihervaara A. et al. 2013).
In the nucleus acetylation of Histone H3 is linked to the function of the Elongator complex in transcription (Kim JH et al. 2002). Elongator complex protein 3 (ELP3), a catalytic acetyltransferase subunit of the Elongator complex, has been reported to regulate the transcription of HSP70 gene, and the histone acetyltransferase (HAT) domain of ELP3 is essential for this function (Han Q et al. 2007; Li F et al. 2001).
HSF1 trimer:target gene -> Heat shock inducible proteins
Takes place in: nucleoplasm
Positive regulators: p-S230-HSF1 trimer | p-S326-HSF1 trimer
Where:
  HSF1 trimer:target gene = complex of HSF1 trimer, HSF1 target gene
  HSF1 target gene = any of COL4A6 gene, CRYBA4 gene, DEDD2 gene, DNAJB1 gene, DNAJB6 gene, FKBP4 gene, GML gene, HSBP1 gene (HSPB1), HSBP2 gene, HSBP2 gene (HSPB2), HSPA1 gene, HSPA6 gene, HSPH1 gene, MRPL18 gene, RLN1 gene, SERPINH1 gene, TNFRSF21 gene, UBB gene, HSPA1L gene
  HSPA1 gene = any of HSPA1A gene, HSPA1B gene, HSPA1B gene (HSPA1A)
  HSPA1L gene = any of HSPA1L gene
  Heat shock inducible proteins = any of HSBP1, HSP90AA1(2-732), HSP90AB1(2-724), HSPA1L, HSPA8(2-646), DNAJB1, HSPA1A, HSPA1B, CRYAB, HSPB8
References, PMID: 8455624, 17216044, 11818576, 14668476, 15270074, 17558451, 22216241, 23959860, 3211126
Follows, from another pathway: HSF1 trimer binds HSE on the target gene

Members (sub-pathways included) (39): AKT1S1, CAMK2A, CAMK2B, CAMK2D, CAMK2G, COL4A6, CREBBP, CRYAB, CRYBA4, DEDD2, DNAJB1, DNAJB6, EP300, FKBP4, GML, HSBP1, HSBP2, HSF1, HSP90AA1, HSP90AB1, HSPA1A, HSPA1B, HSPA1L, HSPA2, HSPA6, HSPA8, HSPB1, HSPB2, HSPB8, HSPH1, MLST8, MRPL18, MTOR, PTGES3, RLN1, RPTOR, SERPINH1, TNFRSF21, UBB

Pathway: HSF1-dependent transactivation
Reactome R-HSA-3371571; GO: regulation of cellular response to heat (GO:1900034)

Parent pathway: Cellular response to heat stress
Sub-pathways:
- Attenuation phase

Acquisition of DNA binding activity by HSF1 is necessary but insufficient for transcriptional activation (Cotto JJ et al. 1996; Trinklein ND et al. 2004). In addition to having a sequence-specific DNA binding domain, HSF1 contains a C-terminal region which is involved in activating the transcription of the target genes (Green M et al. 1995). However, the transactivating ability of the transactivation domain itself is not stress sensitive. Rather, it's controled by a regulatory domain of HSF1 (amino acids 221-310), which represses the transactivating ability under normal physiological conditions (Green M et al. 1995; Zuo J et al. 1995; Newton EM et al. 1996). The HSF1 transactivation domain can be divided into two distinct regions, activation domain 1 (AD1) and activation domain 2 (AD2) (Brown SA et al. 1998). AD1 and AD2 each contain residues that are important for both transcriptional initiation and elongation. Mutations in acidic residues in both AD1 and AD2 preferentially affect the ability of HSF1 to stimulate transcriptional initiation, while mutations in phenylalanine residues preferentially affect stimulation of elongation (Brown SA et al. 1998).
Activation of the DNA-bound but transcriptionally incompetent HSF1 is thought to occur upon stress induced HSF1 phosphorylation at several serine residues (Ding XZ et al. 1997; Holmberg CI et al. 2001; Guettouche T et al. 2005). In cells exposed to heat, acquisition of HSE DNA-binding activity was observed to precede phosphorylation of HSF1 (Cotto JJ et al. 1996; Kline MP & Morimoto RI 1997). While there is a sufficient evidence to suggest that phosphorylation of HSF1 is essential to modulate HSF1 transactiviting capacity, mechanisms behind stress stimuli and kinases/phosphatases involved have not been clearly established.
References, PMID: 8622685, 11447121, 9011567, 7623826, 7760831, 14668476, 8631933, 15760475, 9121459, 9606196